RHEA:73099: 3'-dephospho-CoA(in) + AMP(out) = 3'-dephospho-CoA(out) + AMP(in)

Left side:
- 3'-dephospho-CoA [3'-dephospho-CoA(2−)] (inside): CHEBI:57328; formula C21H33N7O13P2S, charge -2; SMILES CC(C)(COP(=O)([O-])OP(=O)([O-])OC[C@H]1O[C@@H](n2cnc3c(N)ncnc32)[C@H](O)[C@@H]1O)[C@@H](O)C(=O)NCCC(=O)NCCS
- AMP [adenosine 5'-monophosphate(2−)] (outside): CHEBI:456215; formula C10H12N5O7P, charge -2; SMILES Nc1ncnc2c1ncn2[C@@H]1O[C@H](COP(=O)([O-])[O-])[C@@H](O)[C@H]1O
Right side:
- 3'-dephospho-CoA [3'-dephospho-CoA(2−)] (outside): CHEBI:57328; formula C21H33N7O13P2S, charge -2; SMILES CC(C)(COP(=O)([O-])OP(=O)([O-])OC[C@H]1O[C@@H](n2cnc3c(N)ncnc32)[C@H](O)[C@@H]1O)[C@@H](O)C(=O)NCCC(=O)NCCS
- AMP [adenosine 5'-monophosphate(2−)] (inside): CHEBI:456215; formula C10H12N5O7P, charge -2; SMILES Nc1ncnc2c1ncn2[C@@H]1O[C@H](COP(=O)([O-])[O-])[C@@H](O)[C@H]1O
Reaction SMILES (left to right): CC(C)(COP(=O)([O-])OP(=O)([O-])OC[C@H]1O[C@@H](N2C=NC3=C2N=CN=C3N)[C@H](O)[C@@H]1O)[C@@H](O)C(=O)NCCC(=O)NCCS.NC1=NC=NC2=C1N=CN2[C@@H]1O[C@H](COP(=O)([O-])[O-])[C@@H](O)[C@H]1O>>CC(C)(COP(=O)([O-])OP(=O)([O-])OC[C@H]1O[C@@H](N2C=NC3=C2N=CN=C3N)[C@H](O)[C@@H]1O)[C@@H](O)C(=O)NCCC(=O)NCCS.NC1=NC=NC2=C1N=CN2[C@@H]1O[C@H](COP(=O)([O-])[O-])[C@@H](O)[C@H]1O
Status: approved, transport across a membrane, chemically balanced.
Comment: According to PMID:22185573, it is not clear if the antiporter activity is affected by the membrane potential or by the proton electrochemical gradient.

Enzymes curated in Swiss-Prot (2 proteins, 2 organisms):
- Homo sapiens (Human): SLC25A17, Peroxisomal membrane protein PMP34 (O43808; experimental; PMID:22185573)
- Mus musculus (Mouse): Slc25a17, Peroxisomal membrane protein PMP34 (O70579; by similarity)

Literature: PMID:22185573
